MNXR188115: Glucosylglycerol-phosphate synthase

Reaction: ADP-alpha-D-glucose + H(+) + sn-glycerol 3-phosphate = 2-O-(beta-D-glucosyl)-sn-glycerol 3-phosphate + ADP
Mass and charge balanced.
EC numbers: 2.4.1.213 (glucosylglycerol-phosphate synthase)

The same reaction in each source database:
- BiGG GGPS (Glucosylglycerol-phosphate synthase): ADP C10H12N5O10P2 + H+ + 2-(beta-D-Glucosyl)-sn-glycerol 3-phosphate = ADPglucose C16H23N5O15P2 + Glycerol 3-phosphate
- ModelSEED rxn03635 (ADP-glucose:sn-glycerol-3-phosphate 2-b-D-glucosyltransferase; ADP-glucose:sn-glycerol-3-phosphate 2-beta-D-glucosyltransferase; GG-phosphate synthase; GGPS; Glucosyl-glycerol-phosphate synthase; R05328; glucosylglycerol-phosphate synthase): Glycerol-3-phosphate + ADPglucose = ADP + 2-(beta-D-Glucosyl)-sn-glycerol 3-phosphate
